MNXR185250: reaction in the MetaNetX namespace

Reaction: a [glycerolipid]-(3E)-hexadec-3-enoate (MNXM148735) + 2 Oxidized-ferredoxins (MNXM588581) + 2 H2O (WATER) = palmitoyl group (MNXM67525) + 2 Reduced-ferredoxins (MNXM681091) + O2 (MNXM735438)
Not balanced or not checked.
Compounds:
- a [glycerolipid]-(3E)-hexadec-3-enoate (MNXM148735; metacycM:Lipid-3E-hexadecenoate), C16H29O*, charge 0, SMILES [*]C(=O)C/C=C/CCCCCCCCCCCC
- Oxidized-ferredoxins (MNXM588581; seedM:cpd27757), Fe2S2*8, charge 6, SMILES [*][*][Fe+3]1([*][*])S[Fe+3]([*][*])([*][*])S1
- H2O (WATER; mnx:WATER), H2O, charge 0, SMILES [H]O[H]
- palmitoyl group (MNXM67525; chebi:45021), C16H31O*, charge 0, SMILES [*]C(=O)CCCCCCCCCCCCCCC
- Reduced-ferredoxins (MNXM681091; seedM:cpd28082), Fe2S2*8, charge 5, SMILES [*][*][Fe+2]1([*][*])S[Fe+3]([*][*])([*][*])S1
- O2 (MNXM735438; chebi:15379), O2, charge 0, SMILES O=O

The same reaction in each source database:
- ModelSEED rxn43586: O2 + 2 H+ + 2 Reduced-ferredoxins + Palmitoyl-lipid = 2 H2O + 2 Oxidized-ferredoxins + Lipid-3E-hexadecenoate
